Reaction: NADPH + O2 + Campestanol <-> H2O + NADP+ + 6-Deoxocathasterone (SABIO-RK)
Pathways: Biosynthesis of secondary metabolites; Brassinosteroid biosynthesis; Metabolic pathways
KEGG Reaction: R07454
MetaNetX Reaction: MNXR149930
MetaCyc Reaction: RXN-773

Arabidopsis thaliana: With NADH or NADPH as one donor, and incorporation of one atom of oxygen (EC 1.14.13), CYP90B1 (O64989). Source: Arabidopsis CYP90B1 catalyses the early C-22 hydroxylation of C27, C28 and C29 sterols (PMID 16460510).
  Campestanol + O2 + NADPH => 6-Deoxocathasterone + H2O + NADP+; recombinant; pH 7.25, 30 °C; kcat 0.0008167 s^-1, concentration(unknown compound) 2.5e-08 M, kcat/Km(Campestanol) 266.7 M^-1 s^-1, Km(Campestanol) 3e-06 M, concentration(NADPH) 0.002 M, concentration(Campestanol) 0 to 2.5e-05 M